Tylosis with esophageal cancer
KEGG disease H02702
Category: Congenital malformation

Tylosis with esophageal cancer (TOC) is an autosomal-dominant syndrome characterized by palmoplantar keratoderma, oral precursor lesions, and a high lifetime risk of esophageal cancer. It has been reported that mutations in RHBDF2 cause this disease. RHBDF2 is an inactive rhomboid protease, which has recently been shown to regulate the maturation of the multi-substrate ectodomain sheddase enzyme ADAM17 in macrophages.

## Genes
- RHBDF2 (rhomboid 5 homolog 2)

## Classification
- Human diseases in ICD-11 classification > 14 Diseases of the skin > Genetic or developmental disorders affecting the skin > EC20  Genetic disorders of keratinisation

## Cross-references
- ICD-11: EC20.31
- MeSH: C536164
- OMIM: 148500

## References
- Blaydon DC et al. RHBDF2 mutations are associated with tylosis, a familial esophageal cancer syndrome. Am J Hum Genet 90:340-6 (2012) doi:10.1016/j.ajhg.2011.12.008
- Brooke MA et al. iRHOM2-dependent regulation of ADAM17 in cutaneous disease and epidermal barrier function. Hum Mol Genet 23:4064-76 (2014) doi:10.1093/hmg/ddu120
